Pathway figure: Summary of metabolic pathways in cancer cells
Paper: Dietary intervention as a therapeutic for cancer. Mami Morita, et al. Cancer Sci. 2021 Feb;112(2):498-504. PMC7893991, FIGURE 1

Caption: Summary of metabolic pathways in cancer cells. Tumor cells consume more glucose and glutamine than do non–proliferating normal cells. Both nutrients either fuel central carbon metabolism (glycolysis, the TCA cycle, and oxidative phosphorylation [oxphos]) to produce energy or are converted into building blocks of macromolecules, such as nucleotides, some amino acids, and lipids. The pentose‐phosphate pathway and one‐carbon metabolism also generate antioxidants such as NADPH and glutathione. Acetyl‐CoA (Ac‐CoA) is an intermediate in the TCA cycle, a substrate for lipids and an acetyl donor in protein acetylation. Note that TCA cycle and oxphos activity in cancer cells is higher than in normal cells, and that some lactate (Lac) is derived from glutamine. Amino acid (AA) uptake is also upregulated in cancer cells. AA serve as building blocks of proteins, but some also play important roles in metabolic pathways in cancer cells. Note that protein synthesis and RNA/DNA synthesis consume high levels of energy. Pyr, pyruvate
